MNXR192830: reaction in the MetaNetX namespace

Reaction: a [phospholipid]-cis-vaccenate (MNXM1134639) = a [phospholipid]-trans-vaccenate (MNXM1134642)
Not balanced or not checked.
Compounds:
- a [phospholipid]-cis-vaccenate (MNXM1134639; metacycM:Phospholipid-cis-vaccenate), C18H33O*, charge 0, SMILES [*]C(=O)CCCCCCCCC/C=C\CCCCCC
- a [phospholipid]-trans-vaccenate (MNXM1134642; metacycM:Phospholipid-trans-vaccenate), C18H33O*, charge 0, SMILES [*]C(=O)CCCCCCCCC/C=C/CCCCCC
EC numbers: 5.2.1.M1

The same reaction in each source database:
- MetaCyc RXN-21044: a [phospholipid]-cis-vaccenate => a [phospholipid]-trans-vaccenate
